# Aconitate hydratase, mitochondrial (Dmel\CG4706, UniProt Q9VGT6)

Organism: not recorded
EC: 4.2.1.-

## Reactions catalysed
Citric acid <=> cis-Aconitic acid + Water
cis-Aconitic acid + Water <=> Isocitric acid
Citric acid => Isocitric acid